Pathway: protein lipoylation via exogenous pathway
Organism: Blochmanniella pennsylvanica (strain BPEN)

Class: Protein modification

Sub-pathway: protein N(6)-(lipoyl)lysine from lipoate
Step 1 of 2: Lipoate-protein ligase A, gene lplA (BPEN_368), UniProt Q492U9, EC 6.3.1.20
  L-lysyl-[lipoyl-carrier protein] + (R)-lipoate + ATP = N(6)-[(R)-lipoyl]-L-lysyl-[lipoyl-carrier protein] + AMP + diphosphate + H(+) [RHEA:49288]
  Location: Cytoplasm
  Function: Catalyzes both the ATP-dependent activation of exogenously supplied lipoate to lipoyl-AMP and the transfer of the activated lipoyl onto the lipoyl domains of lipoate-dependent enzymes.
  Evidence for the pathway: by sequence model
Step 2 of 2: Lipoate-protein ligase A, gene lplA (BPEN_368), UniProt Q492U9, EC 6.3.1.20
  L-lysyl-[lipoyl-carrier protein] + (R)-lipoate + ATP = N(6)-[(R)-lipoyl]-L-lysyl-[lipoyl-carrier protein] + AMP + diphosphate + H(+) [RHEA:49288]
  Location: Cytoplasm
  Function: Catalyzes both the ATP-dependent activation of exogenously supplied lipoate to lipoyl-AMP and the transfer of the activated lipoyl onto the lipoyl domains of lipoate-dependent enzymes.
  Evidence for the pathway: by sequence model
